Organism: Homo sapiens

Regulation collected from pathway and interaction resources:
- FGFR3 (Fibroblast growth factor receptor 3) acts on [this gene product] [CellCall, DIP, HPRD, PhosphoPoint, Wang; PMID 9045692, 8663044]
- FGFR1 (Fibroblast growth factor receptor 1) acts on [this gene product] [CellCall, DIP, HPRD, PhosphoPoint, Wang; PMID 8386828]
- FGFR2 (Fibroblast growth factor receptor 2) acts on [this gene product] [CellCall, HPRD, PhosphoPoint, Wang; PMID 11876253]
- FGFR4 (Fibroblast growth factor receptor 4) acts on [this gene product] [CellCall, HPRD, PhosphoPoint, Wang; PMID 8663044]
- Signalling regulators without a cited paper, each inhibits [this gene product]: MAPK1 [PhosphoPoint, Wang]; MAPK3, SRC [Wang]
- GLI1 (Transcription activator GLI1) induces transcription of [this gene product] [TFactS; PMID 19095649]
- hsa-miR-188 targets the mRNA of [this gene product] [miRTarBase; PMID 25998163]

Intercellular roles and location: ecm, extracellular, intracellular, ligand, secreted

Target: FGF5
Identifier: P12034
Protein name: Fibroblast growth factor 5